Ortholog: diapolycopene oxygenase
KEGG ortholog K10210
Symbol: crtP
EC: 1.14.99.44

Reactions catalysed
4,4'-Diaponeurosporene + 3 Reduced acceptor + 3 Oxygen <=> 4,4'-Diaponeurosporenic acid + 3 Acceptor + 4 H2O (R07654)
4,4'-Diapolycopene + 4 Reduced acceptor + 4 Oxygen <=> 4,4'-Diapolycopenedial + 4 Acceptor + 6 H2O (R09671)
4,4'-Diaponeurosporene + 2 Reduced acceptor + 2 Oxygen <=> 4,4'-Diaponeurosporen-4-al + 2 Acceptor + 3 H2O (R09727)
4,4'-Diaponeurosporen-4-al + Reduced acceptor + Oxygen <=> 4,4'-Diaponeurosporenic acid + Acceptor + H2O (R09728)

Pathways
Carotenoid biosynthesis (map00906)
Metabolic pathways (map01100)
Biosynthesis of secondary metabolites (map01110)

Modules
Staphyloxanthin biosynthesis, bacteria, farnesyl-PP => staphyloxanthin (M01038)

Functional classification
Enzymes > 1. Oxidoreductases > 1.14  Acting on paired donors, with incorporation or reduction of molecular oxygen > 1.14.99  Miscellaneous > 1.14.99.44  diapolycopene oxygenase

Cross-references
COG: COG1233

References
Tao L et al. Novel carotenoid oxidase involved in biosynthesis of 4,4'-diapolycopene dialdehyde. Appl Environ Microbiol 71:3294-301 (2005) doi:10.1128/AEM.71.6.3294-3301.2005
Mijts BN et al. Identification of a carotenoid oxygenase synthesizing acyclic xanthophylls: combinatorial biosynthesis and directed evolution. Chem Biol 12:453-60 (2005) doi:10.1016/j.chembiol.2005.02.010
